H2-T10
Organism: Mus musculus

Receptors in cell-cell communication lists:
- Cd8a (T-cell surface glycoprotein CD8 alpha chain): listed by CellChatDB v2; MHC-I signalling; cell-cell contact; KEGG: mmu04514
- Cd8b1: listed by CellChatDB v2; MHC-I signalling; cell-cell contact; KEGG: mmu04514